Participants:
- N(6),N(6)-dimethyl-L-lysyl(27)-[histone H3]: GENERIC:15539; reactive part N(6),N(6)-dimethyl-L-lysine residue (CHEBI:61976, position 27)
- 2 x 2-oxoglutarate [2-oxoglutarate(2−)]: CHEBI:16810; formula C5H4O5, charge -2; SMILES O=C([O-])CCC(=O)C(=O)[O-]
- 2 x O2 [dioxygen]: CHEBI:15379; formula O2, charge 0; SMILES O=O
- L-lysyl(27)-[histone H3]: GENERIC:15548; reactive part L-lysine residue (CHEBI:29969, position 27)
- 2 x formaldehyde: CHEBI:16842; formula CH2O, charge 0; SMILES C=O
- 2 x succinate [succinate(2−)]: CHEBI:30031; formula C4H4O4, charge -2; SMILES O=C([O-])CCC(=O)[O-]
- 2 x CO2 [carbon dioxide]: CHEBI:16526; formula CO2, charge 0; SMILES O=C=O
Reaction SMILES (left to right): *N[C@@H](CCCC[NH+](C)C)C(*)=O.O=C([O-])CCC(=O)C(=O)[O-].O=C([O-])CCC(=O)C(=O)[O-].O=O.O=O>>*N[C@@H](CCCC[NH3+])C(*)=O.[H]C([H])=O.[H]C([H])=O.O=C([O-])CCC(=O)[O-].O=C([O-])CCC(=O)[O-].O=C=O.O=C=O
Status: approved, chemically balanced.

Enzymes curated in Swiss-Prot (2 proteins, 2 organisms):
- Homo sapiens (Human): KDM7A, Lysine-specific demethylase 7A (Q6ZMT4; physiological direction left-to-right; experimental; PMID:20023638)
- Mus musculus (Mouse): Kdm7a, Lysine-specific demethylase 7A (Q3UWM4; physiological direction left-to-right; by similarity)

Literature: PMID:20023638

These participants make up RHEA:67800: N(6),N(6)-dimethyl-L-lysyl(27)-[histone H3] + 2 2-oxoglutarate + 2 O2 = L-lysyl(27)-[histone H3] + 2 formaldehyde + 2 succinate + 2 CO2
Comment: Multi-step reaction: RHEA:60232 and RHEA:67832
